Reaction: (R)-lipoamide + 2 H(+) + 2-oxoadipate = CO2 + S(8)-glutaryldihydrolipoamide
Mass and charge balanced.
Compounds:
- (R)-lipoamide (MNXM1024; chebi:83094), C8H15NOS2, charge 0, SMILES NC(=O)CCCC[C@@H]1CCSS1
- H(+) (MNXM1; mnx:PROTON), H, charge 1, SMILES [H+]
- 2-oxoadipate (MNXM263; chebi:57499), C6H6O5, charge -2, SMILES O=C([O-])CCCC(=O)C(=O)[O-]
- CO2 (MNXM13; chebi:16526), CO2, charge 0, SMILES O=C=O
- S(8)-glutaryldihydrolipoamide (MNXM740467; chebi:28391), C13H23NO4S2, charge 0, SMILES NC(=O)CCCCC(S)CCSC(=O)CCCC(=O)O

The same reaction in each source database:
- BiGG: CO2 CO2 + S-Glutaryldihydrolipoamide = 2 Oxoadipate C6H6O5 + H+ + Lipoamide C8H15NOS2
- VMH: h + 2-oxoadipate(2-) + lipoamide => Carbon dioxide + S-Glutaryldihydrolipoamide

Names: 2-Oxoadipate:lipoamde 2-oxidoreductase(decarboxylating and acceptor-succinylating) Lysine degradation; oxoglutarate dehydrogenase (succinyl-transferring)
EC numbers: 1.2.4.2 (oxoglutarate dehydrogenase (succinyl-transferring))
Source identifiers: BiGG r0451, VMH r0451
MetaNetX MNXR145848
